GLRX5: innate immunity interactions
Curated in InnateDB. Organism: Homo sapiens.

APP physically associates with GLRX5 (physical association). protein array, PMID 21832049